SynGO synapse annotation of Acp4
GO-CAM causal activity model. Organism: Rattus norvegicus.
Rationale: Figure 2a: Biochemical fractions prepared from rat brain showed ACPT (ACP4) enriched in synaptosomes and synaptosomal membrane fractions. Figure 2b,c: Immunocytochemical staining of div 15 hippocampal cultures showed ACPT co-localized with presynaptic marker synaptophysin (SYP), postsynaptic marker PSD95 (DLG4) and ErbB4 which is localized to both pre- and post-synapse (authors mention its postsynaptic localization but left out known presynaptic ErbB4, e.g. PMID:24803543 or PMID:20393464). Figure 3: ACPT can be immunoprecipitated with ErbB4 in COS7 cells and brain homogenate. Biochemical fractionations lack a PSD fraction and confocal imaging resolution is too low to discern pre/post-synaptic localization. Based on these data we cannot confirm localization to the presynapse, postsynapse, or both and so we annotate against more general "synapse" ontology term for now. Based on the known transmembrane topology of this protein, "integral component of ... membrane" term was selected.. Experimental description: Results, Figure 2 legend: "Neuronal expression of ACPT. (A) Subcellular fractionation was performed on rat brains. "

Annotated activities:
1. activity of Acp4 [PMID 15219672]
   occurs in: synaptic membrane (part of glutamatergic synapse (part of hippocampal formation)) [PMID 15219672]

Gene products: Acp4